2,2',3',4,4',5-hexachlorobiphenyl (part 15 of 17)
Mus musculus, Comparative Toxicogenomics Database, MeSH C029790

- [2,4,4'-trichlorobiphenyl co-treated with 2,5,2',5'-tetrachlorobiphenyl co-treated with 2,4,5,2',5'-pentachlorobiphenyl co-treated with 2,2',3',4,4',5-hexachlorobiphenyl co-treated with 2,4,5,2',4',5'-hexachlorobiphenyl co-treated with PCB 180] results in increased expression of SOX14 mRNA (PMID 25510870)
- [2,4,4'-trichlorobiphenyl co-treated with 2,5,2',5'-tetrachlorobiphenyl co-treated with 2,4,5,2',5'-pentachlorobiphenyl co-treated with 2,2',3',4,4',5-hexachlorobiphenyl co-treated with 2,4,5,2',4',5'-hexachlorobiphenyl co-treated with PCB 180] results in decreased expression of SPACA5 mRNA (PMID 25510870)
- [2,4,4'-trichlorobiphenyl co-treated with 2,5,2',5'-tetrachlorobiphenyl co-treated with 2,4,5,2',5'-pentachlorobiphenyl co-treated with 2,2',3',4,4',5-hexachlorobiphenyl co-treated with 2,4,5,2',4',5'-hexachlorobiphenyl co-treated with PCB 180] results in increased expression of SPATA13 mRNA (PMID 25510870)
- [2,4,4'-trichlorobiphenyl co-treated with 2,5,2',5'-tetrachlorobiphenyl co-treated with 2,4,5,2',5'-pentachlorobiphenyl co-treated with 2,2',3',4,4',5-hexachlorobiphenyl co-treated with 2,4,5,2',4',5'-hexachlorobiphenyl co-treated with PCB 180] results in decreased expression of SPATA19 mRNA (PMID 25510870)
- [2,4,4'-trichlorobiphenyl co-treated with 2,5,2',5'-tetrachlorobiphenyl co-treated with 2,4,5,2',5'-pentachlorobiphenyl co-treated with 2,2',3',4,4',5-hexachlorobiphenyl co-treated with 2,4,5,2',4',5'-hexachlorobiphenyl co-treated with PCB 180] results in decreased expression of SPATA20 mRNA (PMID 25510870)
- [2,4,4'-trichlorobiphenyl co-treated with 2,5,2',5'-tetrachlorobiphenyl co-treated with 2,4,5,2',5'-pentachlorobiphenyl co-treated with 2,2',3',4,4',5-hexachlorobiphenyl co-treated with 2,4,5,2',4',5'-hexachlorobiphenyl co-treated with PCB 180] results in decreased expression of SPATA45 mRNA (PMID 25510870)
- [2,4,4'-trichlorobiphenyl co-treated with 2,5,2',5'-tetrachlorobiphenyl co-treated with 2,4,5,2',5'-pentachlorobiphenyl co-treated with 2,2',3',4,4',5-hexachlorobiphenyl co-treated with 2,4,5,2',4',5'-hexachlorobiphenyl co-treated with PCB 180] results in decreased expression of SPATC1 mRNA (PMID 25510870)
- [2,4,4'-trichlorobiphenyl co-treated with 2,5,2',5'-tetrachlorobiphenyl co-treated with 2,4,5,2',5'-pentachlorobiphenyl co-treated with 2,2',3',4,4',5-hexachlorobiphenyl co-treated with 2,4,5,2',4',5'-hexachlorobiphenyl co-treated with PCB 180] results in increased expression of SPC24 mRNA (PMID 25510870)
- [2,4,4'-trichlorobiphenyl co-treated with 2,5,2',5'-tetrachlorobiphenyl co-treated with 2,4,5,2',5'-pentachlorobiphenyl co-treated with 2,2',3',4,4',5-hexachlorobiphenyl co-treated with 2,4,5,2',4',5'-hexachlorobiphenyl co-treated with PCB 180] results in increased expression of SPC25 mRNA (PMID 25510870)
- [2,4,4'-trichlorobiphenyl co-treated with 2,5,2',5'-tetrachlorobiphenyl co-treated with 2,4,5,2',5'-pentachlorobiphenyl co-treated with 2,2',3',4,4',5-hexachlorobiphenyl co-treated with 2,4,5,2',4',5'-hexachlorobiphenyl co-treated with PCB 180] results in decreased expression of SPCS2 mRNA (PMID 25510870)
- [2,4,4'-trichlorobiphenyl co-treated with 2,5,2',5'-tetrachlorobiphenyl co-treated with 2,4,5,2',5'-pentachlorobiphenyl co-treated with 2,2',3',4,4',5-hexachlorobiphenyl co-treated with 2,4,5,2',4',5'-hexachlorobiphenyl co-treated with PCB 180] results in increased expression of SPDL1 mRNA (PMID 25510870)
- [2,4,4'-trichlorobiphenyl co-treated with 2,5,2',5'-tetrachlorobiphenyl co-treated with 2,4,5,2',5'-pentachlorobiphenyl co-treated with 2,2',3',4,4',5-hexachlorobiphenyl co-treated with 2,4,5,2',4',5'-hexachlorobiphenyl co-treated with PCB 180] results in increased expression of SPEER4C1 mRNA (PMID 25510870)
- [2,4,4'-trichlorobiphenyl co-treated with 2,5,2',5'-tetrachlorobiphenyl co-treated with 2,4,5,2',5'-pentachlorobiphenyl co-treated with 2,2',3',4,4',5-hexachlorobiphenyl co-treated with 2,4,5,2',4',5'-hexachlorobiphenyl co-treated with PCB 180] results in increased expression of SPIN1 mRNA (PMID 25510870)
- [2,4,4'-trichlorobiphenyl co-treated with 2,5,2',5'-tetrachlorobiphenyl co-treated with 2,4,5,2',5'-pentachlorobiphenyl co-treated with 2,2',3',4,4',5-hexachlorobiphenyl co-treated with 2,4,5,2',4',5'-hexachlorobiphenyl co-treated with PCB 180] results in decreased expression of SPINT1 mRNA (PMID 25510870)
- [2,4,4'-trichlorobiphenyl co-treated with 2,5,2',5'-tetrachlorobiphenyl co-treated with 2,4,5,2',5'-pentachlorobiphenyl co-treated with 2,2',3',4,4',5-hexachlorobiphenyl co-treated with 2,4,5,2',4',5'-hexachlorobiphenyl co-treated with PCB 180] results in decreased expression of SPINT3 mRNA (PMID 25510870)
- [2,4,4'-trichlorobiphenyl co-treated with 2,5,2',5'-tetrachlorobiphenyl co-treated with 2,4,5,2',5'-pentachlorobiphenyl co-treated with 2,2',3',4,4',5-hexachlorobiphenyl co-treated with 2,4,5,2',4',5'-hexachlorobiphenyl co-treated with PCB 180] results in decreased expression of SPINT4 mRNA (PMID 25510870)
- [2,4,4'-trichlorobiphenyl co-treated with 2,5,2',5'-tetrachlorobiphenyl co-treated with 2,4,5,2',5'-pentachlorobiphenyl co-treated with 2,2',3',4,4',5-hexachlorobiphenyl co-treated with 2,4,5,2',4',5'-hexachlorobiphenyl co-treated with PCB 180] results in decreased expression of SPOCK1 mRNA (PMID 25510870)
- [2,4,4'-trichlorobiphenyl co-treated with 2,5,2',5'-tetrachlorobiphenyl co-treated with 2,4,5,2',5'-pentachlorobiphenyl co-treated with 2,2',3',4,4',5-hexachlorobiphenyl co-treated with 2,4,5,2',4',5'-hexachlorobiphenyl co-treated with PCB 180] results in decreased expression of SPOCK3 mRNA (PMID 25510870)
- [2,4,4'-trichlorobiphenyl co-treated with 2,5,2',5'-tetrachlorobiphenyl co-treated with 2,4,5,2',5'-pentachlorobiphenyl co-treated with 2,2',3',4,4',5-hexachlorobiphenyl co-treated with 2,4,5,2',4',5'-hexachlorobiphenyl co-treated with PCB 180] results in decreased expression of SPON1 mRNA (PMID 25510870)
- [2,4,4'-trichlorobiphenyl co-treated with 2,5,2',5'-tetrachlorobiphenyl co-treated with 2,4,5,2',5'-pentachlorobiphenyl co-treated with 2,2',3',4,4',5-hexachlorobiphenyl co-treated with 2,4,5,2',4',5'-hexachlorobiphenyl co-treated with PCB 180] results in decreased expression of SPOP mRNA (PMID 25510870)
- [2,4,4'-trichlorobiphenyl co-treated with 2,5,2',5'-tetrachlorobiphenyl co-treated with 2,4,5,2',5'-pentachlorobiphenyl co-treated with 2,2',3',4,4',5-hexachlorobiphenyl co-treated with 2,4,5,2',4',5'-hexachlorobiphenyl co-treated with PCB 180] results in decreased expression of SPRR2F mRNA (PMID 25510870)
- [2,4,4'-trichlorobiphenyl co-treated with 2,5,2',5'-tetrachlorobiphenyl co-treated with 2,4,5,2',5'-pentachlorobiphenyl co-treated with 2,2',3',4,4',5-hexachlorobiphenyl co-treated with 2,4,5,2',4',5'-hexachlorobiphenyl co-treated with PCB 180] results in decreased expression of SPRR2J-PS mRNA (PMID 25510870)
- [2,4,4'-trichlorobiphenyl co-treated with 2,5,2',5'-tetrachlorobiphenyl co-treated with 2,4,5,2',5'-pentachlorobiphenyl co-treated with 2,2',3',4,4',5-hexachlorobiphenyl co-treated with 2,4,5,2',4',5'-hexachlorobiphenyl co-treated with PCB 180] results in increased expression of SPTA1 mRNA (PMID 25510870)
- [2,4,4'-trichlorobiphenyl co-treated with 2,5,2',5'-tetrachlorobiphenyl co-treated with 2,4,5,2',5'-pentachlorobiphenyl co-treated with 2,2',3',4,4',5-hexachlorobiphenyl co-treated with 2,4,5,2',4',5'-hexachlorobiphenyl co-treated with PCB 180] results in decreased expression of SPTLC3 mRNA (PMID 25510870)
- [2,4,4'-trichlorobiphenyl co-treated with 2,5,2',5'-tetrachlorobiphenyl co-treated with 2,4,5,2',5'-pentachlorobiphenyl co-treated with 2,2',3',4,4',5-hexachlorobiphenyl co-treated with 2,4,5,2',4',5'-hexachlorobiphenyl co-treated with PCB 180] results in decreased expression of SRGAP2 mRNA (PMID 25510870)
- [2,4,4'-trichlorobiphenyl co-treated with 2,5,2',5'-tetrachlorobiphenyl co-treated with 2,4,5,2',5'-pentachlorobiphenyl co-treated with 2,2',3',4,4',5-hexachlorobiphenyl co-treated with 2,4,5,2',4',5'-hexachlorobiphenyl co-treated with PCB 180] results in increased expression of SRRM4 mRNA (PMID 25510870)
- [2,4,4'-trichlorobiphenyl co-treated with 2,5,2',5'-tetrachlorobiphenyl co-treated with 2,4,5,2',5'-pentachlorobiphenyl co-treated with 2,2',3',4,4',5-hexachlorobiphenyl co-treated with 2,4,5,2',4',5'-hexachlorobiphenyl co-treated with PCB 180] results in increased expression of SRSF6 mRNA (PMID 25510870)
- [2,4,4'-trichlorobiphenyl co-treated with 2,5,2',5'-tetrachlorobiphenyl co-treated with 2,4,5,2',5'-pentachlorobiphenyl co-treated with 2,2',3',4,4',5-hexachlorobiphenyl co-treated with 2,4,5,2',4',5'-hexachlorobiphenyl co-treated with PCB 180] results in decreased expression of SSTR3 mRNA (PMID 25510870)
- [2,4,4'-trichlorobiphenyl co-treated with 2,5,2',5'-tetrachlorobiphenyl co-treated with 2,4,5,2',5'-pentachlorobiphenyl co-treated with 2,2',3',4,4',5-hexachlorobiphenyl co-treated with 2,4,5,2',4',5'-hexachlorobiphenyl co-treated with PCB 180] results in increased expression of ST6GAL1 mRNA (PMID 25510870)
- [2,4,4'-trichlorobiphenyl co-treated with 2,5,2',5'-tetrachlorobiphenyl co-treated with 2,4,5,2',5'-pentachlorobiphenyl co-treated with 2,2',3',4,4',5-hexachlorobiphenyl co-treated with 2,4,5,2',4',5'-hexachlorobiphenyl co-treated with PCB 180] results in decreased expression of ST6GALNAC6 mRNA (PMID 25510870)
- [2,4,4'-trichlorobiphenyl co-treated with 2,5,2',5'-tetrachlorobiphenyl co-treated with 2,4,5,2',5'-pentachlorobiphenyl co-treated with 2,2',3',4,4',5-hexachlorobiphenyl co-treated with 2,4,5,2',4',5'-hexachlorobiphenyl co-treated with PCB 180] results in increased expression of ST8SIA2 mRNA (PMID 25510870)
- [2,4,4'-trichlorobiphenyl co-treated with 2,5,2',5'-tetrachlorobiphenyl co-treated with 2,4,5,2',5'-pentachlorobiphenyl co-treated with 2,2',3',4,4',5-hexachlorobiphenyl co-treated with 2,4,5,2',4',5'-hexachlorobiphenyl co-treated with PCB 180] results in decreased expression of ST8SIA5 mRNA (PMID 25510870)
- [2,4,4'-trichlorobiphenyl co-treated with 2,5,2',5'-tetrachlorobiphenyl co-treated with 2,4,5,2',5'-pentachlorobiphenyl co-treated with 2,2',3',4,4',5-hexachlorobiphenyl co-treated with 2,4,5,2',4',5'-hexachlorobiphenyl co-treated with PCB 180] results in increased expression of STAB2 mRNA (PMID 25510870)
- [2,4,4'-trichlorobiphenyl co-treated with 2,5,2',5'-tetrachlorobiphenyl co-treated with 2,4,5,2',5'-pentachlorobiphenyl co-treated with 2,2',3',4,4',5-hexachlorobiphenyl co-treated with 2,4,5,2',4',5'-hexachlorobiphenyl co-treated with PCB 180] results in increased expression of STIL mRNA (PMID 25510870)
- [2,4,4'-trichlorobiphenyl co-treated with 2,5,2',5'-tetrachlorobiphenyl co-treated with 2,4,5,2',5'-pentachlorobiphenyl co-treated with 2,2',3',4,4',5-hexachlorobiphenyl co-treated with 2,4,5,2',4',5'-hexachlorobiphenyl co-treated with PCB 180] results in decreased expression of STK35 mRNA (PMID 25510870)
- [2,4,4'-trichlorobiphenyl co-treated with 2,5,2',5'-tetrachlorobiphenyl co-treated with 2,4,5,2',5'-pentachlorobiphenyl co-treated with 2,2',3',4,4',5-hexachlorobiphenyl co-treated with 2,4,5,2',4',5'-hexachlorobiphenyl co-treated with PCB 180] results in increased expression of STK38 mRNA (PMID 25510870)
- [2,4,4'-trichlorobiphenyl co-treated with 2,5,2',5'-tetrachlorobiphenyl co-treated with 2,4,5,2',5'-pentachlorobiphenyl co-treated with 2,2',3',4,4',5-hexachlorobiphenyl co-treated with 2,4,5,2',4',5'-hexachlorobiphenyl co-treated with PCB 180] results in decreased expression of STRIP2 mRNA (PMID 25510870)
- [2,4,4'-trichlorobiphenyl co-treated with 2,5,2',5'-tetrachlorobiphenyl co-treated with 2,4,5,2',5'-pentachlorobiphenyl co-treated with 2,2',3',4,4',5-hexachlorobiphenyl co-treated with 2,4,5,2',4',5'-hexachlorobiphenyl co-treated with PCB 180] results in decreased expression of STX1B mRNA (PMID 25510870)
- [2,4,4'-trichlorobiphenyl co-treated with 2,5,2',5'-tetrachlorobiphenyl co-treated with 2,4,5,2',5'-pentachlorobiphenyl co-treated with 2,2',3',4,4',5-hexachlorobiphenyl co-treated with 2,4,5,2',4',5'-hexachlorobiphenyl co-treated with PCB 180] results in decreased expression of STXBP5L mRNA (PMID 25510870)
- [2,4,4'-trichlorobiphenyl co-treated with 2,5,2',5'-tetrachlorobiphenyl co-treated with 2,4,5,2',5'-pentachlorobiphenyl co-treated with 2,2',3',4,4',5-hexachlorobiphenyl co-treated with 2,4,5,2',4',5'-hexachlorobiphenyl co-treated with PCB 180] results in decreased expression of SULT2B1 mRNA (PMID 25510870)
- [2,4,4'-trichlorobiphenyl co-treated with 2,5,2',5'-tetrachlorobiphenyl co-treated with 2,4,5,2',5'-pentachlorobiphenyl co-treated with 2,2',3',4,4',5-hexachlorobiphenyl co-treated with 2,4,5,2',4',5'-hexachlorobiphenyl co-treated with PCB 180] results in increased expression of SUPT20 mRNA (PMID 25510870)
- [2,4,4'-trichlorobiphenyl co-treated with 2,5,2',5'-tetrachlorobiphenyl co-treated with 2,4,5,2',5'-pentachlorobiphenyl co-treated with 2,2',3',4,4',5-hexachlorobiphenyl co-treated with 2,4,5,2',4',5'-hexachlorobiphenyl co-treated with PCB 180] results in decreased expression of SUSD4 mRNA (PMID 25510870)
- [2,4,4'-trichlorobiphenyl co-treated with 2,5,2',5'-tetrachlorobiphenyl co-treated with 2,4,5,2',5'-pentachlorobiphenyl co-treated with 2,2',3',4,4',5-hexachlorobiphenyl co-treated with 2,4,5,2',4',5'-hexachlorobiphenyl co-treated with PCB 180] results in decreased expression of SV2C mRNA (PMID 25510870)
- [2,4,4'-trichlorobiphenyl co-treated with 2,5,2',5'-tetrachlorobiphenyl co-treated with 2,4,5,2',5'-pentachlorobiphenyl co-treated with 2,2',3',4,4',5-hexachlorobiphenyl co-treated with 2,4,5,2',4',5'-hexachlorobiphenyl co-treated with PCB 180] results in decreased expression of SVS4 mRNA (PMID 25510870)
- [2,4,4'-trichlorobiphenyl co-treated with 2,5,2',5'-tetrachlorobiphenyl co-treated with 2,4,5,2',5'-pentachlorobiphenyl co-treated with 2,2',3',4,4',5-hexachlorobiphenyl co-treated with 2,4,5,2',4',5'-hexachlorobiphenyl co-treated with PCB 180] results in decreased expression of SYCP1-PS1 mRNA (PMID 25510870)
- [2,4,4'-trichlorobiphenyl co-treated with 2,5,2',5'-tetrachlorobiphenyl co-treated with 2,4,5,2',5'-pentachlorobiphenyl co-treated with 2,2',3',4,4',5-hexachlorobiphenyl co-treated with 2,4,5,2',4',5'-hexachlorobiphenyl co-treated with PCB 180] results in increased expression of SYNE2 mRNA (PMID 25510870)
- [2,4,4'-trichlorobiphenyl co-treated with 2,5,2',5'-tetrachlorobiphenyl co-treated with 2,4,5,2',5'-pentachlorobiphenyl co-treated with 2,2',3',4,4',5-hexachlorobiphenyl co-treated with 2,4,5,2',4',5'-hexachlorobiphenyl co-treated with PCB 180] results in increased expression of SYT10 mRNA (PMID 25510870)
- [2,4,4'-trichlorobiphenyl co-treated with 2,5,2',5'-tetrachlorobiphenyl co-treated with 2,4,5,2',5'-pentachlorobiphenyl co-treated with 2,2',3',4,4',5-hexachlorobiphenyl co-treated with 2,4,5,2',4',5'-hexachlorobiphenyl co-treated with PCB 180] results in decreased expression of SYT2 mRNA (PMID 25510870)
- [2,4,4'-trichlorobiphenyl co-treated with 2,5,2',5'-tetrachlorobiphenyl co-treated with 2,4,5,2',5'-pentachlorobiphenyl co-treated with 2,2',3',4,4',5-hexachlorobiphenyl co-treated with 2,4,5,2',4',5'-hexachlorobiphenyl co-treated with PCB 180] results in decreased expression of SYTL5 mRNA (PMID 25510870)
- [2,4,4'-trichlorobiphenyl co-treated with 2,5,2',5'-tetrachlorobiphenyl co-treated with 2,4,5,2',5'-pentachlorobiphenyl co-treated with 2,2',3',4,4',5-hexachlorobiphenyl co-treated with 2,4,5,2',4',5'-hexachlorobiphenyl co-treated with PCB 180] results in decreased expression of TAC1 mRNA (PMID 25510870)
- [2,4,4'-trichlorobiphenyl co-treated with 2,5,2',5'-tetrachlorobiphenyl co-treated with 2,4,5,2',5'-pentachlorobiphenyl co-treated with 2,2',3',4,4',5-hexachlorobiphenyl co-treated with 2,4,5,2',4',5'-hexachlorobiphenyl co-treated with PCB 180] results in increased expression of TACC3 mRNA (PMID 25510870)
- [2,4,4'-trichlorobiphenyl co-treated with 2,5,2',5'-tetrachlorobiphenyl co-treated with 2,4,5,2',5'-pentachlorobiphenyl co-treated with 2,2',3',4,4',5-hexachlorobiphenyl co-treated with 2,4,5,2',4',5'-hexachlorobiphenyl co-treated with PCB 180] results in decreased expression of TACSTD2 mRNA (PMID 25510870)
- [2,4,4'-trichlorobiphenyl co-treated with 2,5,2',5'-tetrachlorobiphenyl co-treated with 2,4,5,2',5'-pentachlorobiphenyl co-treated with 2,2',3',4,4',5-hexachlorobiphenyl co-treated with 2,4,5,2',4',5'-hexachlorobiphenyl co-treated with PCB 180] results in increased expression of TANC1 mRNA (PMID 25510870)
- [2,4,4'-trichlorobiphenyl co-treated with 2,5,2',5'-tetrachlorobiphenyl co-treated with 2,4,5,2',5'-pentachlorobiphenyl co-treated with 2,2',3',4,4',5-hexachlorobiphenyl co-treated with 2,4,5,2',4',5'-hexachlorobiphenyl co-treated with PCB 180] results in decreased expression of TAS1R3 mRNA (PMID 25510870)
- [2,4,4'-trichlorobiphenyl co-treated with 2,5,2',5'-tetrachlorobiphenyl co-treated with 2,4,5,2',5'-pentachlorobiphenyl co-treated with 2,2',3',4,4',5-hexachlorobiphenyl co-treated with 2,4,5,2',4',5'-hexachlorobiphenyl co-treated with PCB 180] results in decreased expression of TAS2R119 mRNA (PMID 25510870)
- [2,4,4'-trichlorobiphenyl co-treated with 2,5,2',5'-tetrachlorobiphenyl co-treated with 2,4,5,2',5'-pentachlorobiphenyl co-treated with 2,2',3',4,4',5-hexachlorobiphenyl co-treated with 2,4,5,2',4',5'-hexachlorobiphenyl co-treated with PCB 180] results in decreased expression of TATDN1 mRNA (PMID 25510870)
- [2,4,4'-trichlorobiphenyl co-treated with 2,5,2',5'-tetrachlorobiphenyl co-treated with 2,4,5,2',5'-pentachlorobiphenyl co-treated with 2,2',3',4,4',5-hexachlorobiphenyl co-treated with 2,4,5,2',4',5'-hexachlorobiphenyl co-treated with PCB 180] results in increased expression of TBATA mRNA (PMID 25510870)
- [2,4,4'-trichlorobiphenyl co-treated with 2,5,2',5'-tetrachlorobiphenyl co-treated with 2,4,5,2',5'-pentachlorobiphenyl co-treated with 2,2',3',4,4',5-hexachlorobiphenyl co-treated with 2,4,5,2',4',5'-hexachlorobiphenyl co-treated with PCB 180] results in decreased expression of TBC1D20 mRNA (PMID 25510870)
- [2,4,4'-trichlorobiphenyl co-treated with 2,5,2',5'-tetrachlorobiphenyl co-treated with 2,4,5,2',5'-pentachlorobiphenyl co-treated with 2,2',3',4,4',5-hexachlorobiphenyl co-treated with 2,4,5,2',4',5'-hexachlorobiphenyl co-treated with PCB 180] results in decreased expression of TBC1D21 mRNA (PMID 25510870)
- [2,4,4'-trichlorobiphenyl co-treated with 2,5,2',5'-tetrachlorobiphenyl co-treated with 2,4,5,2',5'-pentachlorobiphenyl co-treated with 2,2',3',4,4',5-hexachlorobiphenyl co-treated with 2,4,5,2',4',5'-hexachlorobiphenyl co-treated with PCB 180] results in decreased expression of TBC1D32 mRNA (PMID 25510870)
- [2,4,4'-trichlorobiphenyl co-treated with 2,5,2',5'-tetrachlorobiphenyl co-treated with 2,4,5,2',5'-pentachlorobiphenyl co-treated with 2,2',3',4,4',5-hexachlorobiphenyl co-treated with 2,4,5,2',4',5'-hexachlorobiphenyl co-treated with PCB 180] results in increased expression of TBC1D4 mRNA (PMID 25510870)
- [2,4,4'-trichlorobiphenyl co-treated with 2,5,2',5'-tetrachlorobiphenyl co-treated with 2,4,5,2',5'-pentachlorobiphenyl co-treated with 2,2',3',4,4',5-hexachlorobiphenyl co-treated with 2,4,5,2',4',5'-hexachlorobiphenyl co-treated with PCB 180] results in increased expression of TBCK mRNA (PMID 25510870)
- [2,4,4'-trichlorobiphenyl co-treated with 2,5,2',5'-tetrachlorobiphenyl co-treated with 2,4,5,2',5'-pentachlorobiphenyl co-treated with 2,2',3',4,4',5-hexachlorobiphenyl co-treated with 2,4,5,2',4',5'-hexachlorobiphenyl co-treated with PCB 180] results in decreased expression of TCERG1L mRNA (PMID 25510870)
- [2,4,4'-trichlorobiphenyl co-treated with 2,5,2',5'-tetrachlorobiphenyl co-treated with 2,4,5,2',5'-pentachlorobiphenyl co-treated with 2,2',3',4,4',5-hexachlorobiphenyl co-treated with 2,4,5,2',4',5'-hexachlorobiphenyl co-treated with PCB 180] results in increased expression of TCHP mRNA (PMID 25510870)
- [2,4,4'-trichlorobiphenyl co-treated with 2,5,2',5'-tetrachlorobiphenyl co-treated with 2,4,5,2',5'-pentachlorobiphenyl co-treated with 2,2',3',4,4',5-hexachlorobiphenyl co-treated with 2,4,5,2',4',5'-hexachlorobiphenyl co-treated with PCB 180] results in increased expression of TCL1B4 mRNA (PMID 25510870)
- [2,4,4'-trichlorobiphenyl co-treated with 2,5,2',5'-tetrachlorobiphenyl co-treated with 2,4,5,2',5'-pentachlorobiphenyl co-treated with 2,2',3',4,4',5-hexachlorobiphenyl co-treated with 2,4,5,2',4',5'-hexachlorobiphenyl co-treated with PCB 180] results in decreased expression of TCRA-V2.6 mRNA (PMID 25510870)
- [2,4,4'-trichlorobiphenyl co-treated with 2,5,2',5'-tetrachlorobiphenyl co-treated with 2,4,5,2',5'-pentachlorobiphenyl co-treated with 2,2',3',4,4',5-hexachlorobiphenyl co-treated with 2,4,5,2',4',5'-hexachlorobiphenyl co-treated with PCB 180] results in decreased expression of TCRB-J mRNA (PMID 25510870)
- [2,4,4'-trichlorobiphenyl co-treated with 2,5,2',5'-tetrachlorobiphenyl co-treated with 2,4,5,2',5'-pentachlorobiphenyl co-treated with 2,2',3',4,4',5-hexachlorobiphenyl co-treated with 2,4,5,2',4',5'-hexachlorobiphenyl co-treated with PCB 180] results in decreased expression of TCSTV3 mRNA (PMID 25510870)
- [2,4,4'-trichlorobiphenyl co-treated with 2,5,2',5'-tetrachlorobiphenyl co-treated with 2,4,5,2',5'-pentachlorobiphenyl co-treated with 2,2',3',4,4',5-hexachlorobiphenyl co-treated with 2,4,5,2',4',5'-hexachlorobiphenyl co-treated with PCB 180] results in increased expression of TDRD6 mRNA (PMID 25510870)
- [2,4,4'-trichlorobiphenyl co-treated with 2,5,2',5'-tetrachlorobiphenyl co-treated with 2,4,5,2',5'-pentachlorobiphenyl co-treated with 2,2',3',4,4',5-hexachlorobiphenyl co-treated with 2,4,5,2',4',5'-hexachlorobiphenyl co-treated with PCB 180] results in increased expression of TEAD2 mRNA (PMID 25510870)
- [2,4,4'-trichlorobiphenyl co-treated with 2,5,2',5'-tetrachlorobiphenyl co-treated with 2,4,5,2',5'-pentachlorobiphenyl co-treated with 2,2',3',4,4',5-hexachlorobiphenyl co-treated with 2,4,5,2',4',5'-hexachlorobiphenyl co-treated with PCB 180] results in decreased expression of TESC mRNA (PMID 25510870)
- [2,4,4'-trichlorobiphenyl co-treated with 2,5,2',5'-tetrachlorobiphenyl co-treated with 2,4,5,2',5'-pentachlorobiphenyl co-treated with 2,2',3',4,4',5-hexachlorobiphenyl co-treated with 2,4,5,2',4',5'-hexachlorobiphenyl co-treated with PCB 180] results in increased expression of TESCL mRNA (PMID 25510870)
- [2,4,4'-trichlorobiphenyl co-treated with 2,5,2',5'-tetrachlorobiphenyl co-treated with 2,4,5,2',5'-pentachlorobiphenyl co-treated with 2,2',3',4,4',5-hexachlorobiphenyl co-treated with 2,4,5,2',4',5'-hexachlorobiphenyl co-treated with PCB 180] results in decreased expression of TESMIN mRNA (PMID 25510870)
- [2,4,4'-trichlorobiphenyl co-treated with 2,5,2',5'-tetrachlorobiphenyl co-treated with 2,4,5,2',5'-pentachlorobiphenyl co-treated with 2,2',3',4,4',5-hexachlorobiphenyl co-treated with 2,4,5,2',4',5'-hexachlorobiphenyl co-treated with PCB 180] results in decreased expression of TEX2 mRNA (PMID 25510870)
- [2,4,4'-trichlorobiphenyl co-treated with 2,5,2',5'-tetrachlorobiphenyl co-treated with 2,4,5,2',5'-pentachlorobiphenyl co-treated with 2,2',3',4,4',5-hexachlorobiphenyl co-treated with 2,4,5,2',4',5'-hexachlorobiphenyl co-treated with PCB 180] results in decreased expression of TEX22 mRNA (PMID 25510870)
- [2,4,4'-trichlorobiphenyl co-treated with 2,5,2',5'-tetrachlorobiphenyl co-treated with 2,4,5,2',5'-pentachlorobiphenyl co-treated with 2,2',3',4,4',5-hexachlorobiphenyl co-treated with 2,4,5,2',4',5'-hexachlorobiphenyl co-treated with PCB 180] results in increased expression of TEX30 mRNA (PMID 25510870)
- [2,4,4'-trichlorobiphenyl co-treated with 2,5,2',5'-tetrachlorobiphenyl co-treated with 2,4,5,2',5'-pentachlorobiphenyl co-treated with 2,2',3',4,4',5-hexachlorobiphenyl co-treated with 2,4,5,2',4',5'-hexachlorobiphenyl co-treated with PCB 180] results in increased expression of TFAP2C mRNA (PMID 25510870)
- [2,4,4'-trichlorobiphenyl co-treated with 2,5,2',5'-tetrachlorobiphenyl co-treated with 2,4,5,2',5'-pentachlorobiphenyl co-treated with 2,2',3',4,4',5-hexachlorobiphenyl co-treated with 2,4,5,2',4',5'-hexachlorobiphenyl co-treated with PCB 180] results in increased expression of TFEC mRNA (PMID 25510870)
- [2,4,4'-trichlorobiphenyl co-treated with 2,5,2',5'-tetrachlorobiphenyl co-treated with 2,4,5,2',5'-pentachlorobiphenyl co-treated with 2,2',3',4,4',5-hexachlorobiphenyl co-treated with 2,4,5,2',4',5'-hexachlorobiphenyl co-treated with PCB 180] results in decreased expression of TFF3 mRNA (PMID 25510870)
- [2,4,4'-trichlorobiphenyl co-treated with 2,5,2',5'-tetrachlorobiphenyl co-treated with 2,4,5,2',5'-pentachlorobiphenyl co-treated with 2,2',3',4,4',5-hexachlorobiphenyl co-treated with 2,4,5,2',4',5'-hexachlorobiphenyl co-treated with PCB 180] results in increased expression of TGFBRAP1 mRNA (PMID 25510870)
- [2,4,4'-trichlorobiphenyl co-treated with 2,5,2',5'-tetrachlorobiphenyl co-treated with 2,4,5,2',5'-pentachlorobiphenyl co-treated with 2,2',3',4,4',5-hexachlorobiphenyl co-treated with 2,4,5,2',4',5'-hexachlorobiphenyl co-treated with PCB 180] results in decreased expression of TGM6 mRNA (PMID 25510870)
- [2,4,4'-trichlorobiphenyl co-treated with 2,5,2',5'-tetrachlorobiphenyl co-treated with 2,4,5,2',5'-pentachlorobiphenyl co-treated with 2,2',3',4,4',5-hexachlorobiphenyl co-treated with 2,4,5,2',4',5'-hexachlorobiphenyl co-treated with PCB 180] results in decreased expression of THEM6 mRNA (PMID 25510870)
- [2,4,4'-trichlorobiphenyl co-treated with 2,5,2',5'-tetrachlorobiphenyl co-treated with 2,4,5,2',5'-pentachlorobiphenyl co-treated with 2,2',3',4,4',5-hexachlorobiphenyl co-treated with 2,4,5,2',4',5'-hexachlorobiphenyl co-treated with PCB 180] results in decreased expression of THNSL2 mRNA (PMID 25510870)
- [2,4,4'-trichlorobiphenyl co-treated with 2,5,2',5'-tetrachlorobiphenyl co-treated with 2,4,5,2',5'-pentachlorobiphenyl co-treated with 2,2',3',4,4',5-hexachlorobiphenyl co-treated with 2,4,5,2',4',5'-hexachlorobiphenyl co-treated with PCB 180] results in increased expression of THPO mRNA (PMID 25510870)
- [2,4,4'-trichlorobiphenyl co-treated with 2,5,2',5'-tetrachlorobiphenyl co-treated with 2,4,5,2',5'-pentachlorobiphenyl co-treated with 2,2',3',4,4',5-hexachlorobiphenyl co-treated with 2,4,5,2',4',5'-hexachlorobiphenyl co-treated with PCB 180] results in decreased expression of THY1 mRNA (PMID 25510870)
- [2,4,4'-trichlorobiphenyl co-treated with 2,5,2',5'-tetrachlorobiphenyl co-treated with 2,4,5,2',5'-pentachlorobiphenyl co-treated with 2,2',3',4,4',5-hexachlorobiphenyl co-treated with 2,4,5,2',4',5'-hexachlorobiphenyl co-treated with PCB 180] results in increased expression of TIA1 mRNA (PMID 25510870)
- [2,4,4'-trichlorobiphenyl co-treated with 2,5,2',5'-tetrachlorobiphenyl co-treated with 2,4,5,2',5'-pentachlorobiphenyl co-treated with 2,2',3',4,4',5-hexachlorobiphenyl co-treated with 2,4,5,2',4',5'-hexachlorobiphenyl co-treated with PCB 180] results in increased expression of TICRR mRNA (PMID 25510870)
- [2,4,4'-trichlorobiphenyl co-treated with 2,5,2',5'-tetrachlorobiphenyl co-treated with 2,4,5,2',5'-pentachlorobiphenyl co-treated with 2,2',3',4,4',5-hexachlorobiphenyl co-treated with 2,4,5,2',4',5'-hexachlorobiphenyl co-treated with PCB 180] results in increased expression of TIE1 mRNA (PMID 25510870)
- [2,4,4'-trichlorobiphenyl co-treated with 2,5,2',5'-tetrachlorobiphenyl co-treated with 2,4,5,2',5'-pentachlorobiphenyl co-treated with 2,2',3',4,4',5-hexachlorobiphenyl co-treated with 2,4,5,2',4',5'-hexachlorobiphenyl co-treated with PCB 180] results in increased expression of TIMELESS mRNA (PMID 25510870)
- [2,4,4'-trichlorobiphenyl co-treated with 2,5,2',5'-tetrachlorobiphenyl co-treated with 2,4,5,2',5'-pentachlorobiphenyl co-treated with 2,2',3',4,4',5-hexachlorobiphenyl co-treated with 2,4,5,2',4',5'-hexachlorobiphenyl co-treated with PCB 180] results in decreased expression of TIMM10B mRNA (PMID 25510870)
- [2,4,4'-trichlorobiphenyl co-treated with 2,5,2',5'-tetrachlorobiphenyl co-treated with 2,4,5,2',5'-pentachlorobiphenyl co-treated with 2,2',3',4,4',5-hexachlorobiphenyl co-treated with 2,4,5,2',4',5'-hexachlorobiphenyl co-treated with PCB 180] results in decreased expression of TIMM8B mRNA (PMID 25510870)
- [2,4,4'-trichlorobiphenyl co-treated with 2,5,2',5'-tetrachlorobiphenyl co-treated with 2,4,5,2',5'-pentachlorobiphenyl co-treated with 2,2',3',4,4',5-hexachlorobiphenyl co-treated with 2,4,5,2',4',5'-hexachlorobiphenyl co-treated with PCB 180] results in decreased expression of TIMMDC1 mRNA (PMID 25510870)
- [2,4,4'-trichlorobiphenyl co-treated with 2,5,2',5'-tetrachlorobiphenyl co-treated with 2,4,5,2',5'-pentachlorobiphenyl co-treated with 2,2',3',4,4',5-hexachlorobiphenyl co-treated with 2,4,5,2',4',5'-hexachlorobiphenyl co-treated with PCB 180] results in decreased expression of TIMP4 mRNA (PMID 25510870)
- [2,4,4'-trichlorobiphenyl co-treated with 2,5,2',5'-tetrachlorobiphenyl co-treated with 2,4,5,2',5'-pentachlorobiphenyl co-treated with 2,2',3',4,4',5-hexachlorobiphenyl co-treated with 2,4,5,2',4',5'-hexachlorobiphenyl co-treated with PCB 180] results in increased expression of TK1 mRNA (PMID 25510870)
